# putative beta-1,4-xylosyltransferase IRX14
KEGG ortholog K20871
Symbol: IRX14
EC: 2.4.2.-

## Functional classification
- KEGG Orthology (KO) > Brite Hierarchies > Protein families: metabolism > Glycosyltransferases
- Glycosyltransferases > Polysaccharide > Structural polysaccharide

## Genes in model organisms
- Arabidopsis thaliana (thale cress): IRX14, IRX14-L
- Oryza sativa japonica (Japanese rice): 4337225, IRX14

## Cross-references
- GO: 0042285
- CAZy: GT43

## References
- Lee C et al. The Arabidopsis family GT43 glycosyltransferases form two functionally nonredundant groups essential for the elongation of glucuronoxylan backbone. Plant Physiol 153:526-41 (2010) doi:10.1104/pp.110.155309
